Organism: Streptomyces coelicolor A3(2)
Source: Abasy Atlas

Repressed targets (3):
- SCO3829, branched-chain alpha-keto acid dehydrogenase subunit E2: weak evidence
- SCO3830, branched-chain alpha keto acid dehydrogenase E1 beta subunit: weak evidence
- SCO3831, E1-alpha branched-chain alpha keto acid dehydrogenase: weak evidence

Regulon: SCO3832 regulon
